MNXR147471: (R)-(indol-3-yl)lactate:NAD+ oxidoreductase

Reaction: NADH (MNXM10) + H(+) (MNXM1) + indole-3-pyruvate (MNXM315) = (R)-3-(indol-3-yl)lactate (MNXM1363665) + NAD(+) (MNXM8)
Mass and charge balanced.
EC numbers: 1.1.1.110 (aromatic 2-oxoacid reductase)

The same reaction in each source database:
- KEGG R12256 ((R)-(indol-3-yl)lactate:NAD+ oxidoreductase): (R)-(Indol-3-yl)lactate + NAD+ <=> Indolepyruvate + NADH + H+
- MetaCyc INDOLELACTATE-DEHYDROGENASE-RXN: (R)-3-(indol-3-yl)lactate + NAD+ <= (indol-3-yl)pyruvate + NADH + H+
- Rhea 20133: 3-(indol-3-yl)lactate + NAD(+) = indole-3-pyruvate + NADH + H(+)
- ModelSEED rxn01447 (Indolelactate:NAD+ oxidoreductase; (indol-3-yl)lactate:NAD+ oxidoreductase; R01971; indolelactate dehydrogenase; indolelactate:NAD+ oxidoreductase): NAD + Indolelactate = NADH + H+ + Indolepyruvate
- ModelSEED rxn44003: NAD + (R)-3-(indol-3-yl)lactate = NADH + H+ + Indolepyruvate
- VMH INDRYPR: h + Nicotinamide adenine dinucleotide - reduced + Indolepyruvate => Nicotinamide adenine dinucleotide + Indolelactate
